Curated chemical-gene interactions, Comparative Toxicogenomics Database (part 1 of 4)
Organism: Homo sapiens

The compound results in decreased expression of mRNA:
- AKT3, CDC42, CHUK, DEPTOR, EIF4E, HIF1A, PDPK1, PIK3C3, PIK3CA, PIK3CG, PLD1, PRKCA, RICTOR, RPS6KA5 (PMID 32589349)
- ACACA, ADIPOQ, CCL2, FASN, IL6, PPARG (PMID 20956498)
- AHR, CYP1A1, CYP1B1, NR3C1, TDO2 (PMID 25110054)
- CCNG2, H1-2, SLCO2B1, TP53INP1 (PMID 25596134)
- CAT, CYBA, PRKCB (PMID 15531508)
- GCLM, NFE2L1, PTGS2 (PMID 33838154)
- DDIT4, NDRG1 (PMID 36639407)
- HMOX1, NFE2L2 (PMID 23707609)
- MMP2, MMP9 (PMID 22246099)
- ABCB1 (PMID 21054339)
- CFD (PMID 17148569)
- CYP3A4 (PMID 21920351)
- HULC (PMID 26317792)
- IGFBP1 (PMID 21316309)
- PCK1 (PMID 24428821)
- VEGFA (PMID 23653852)

The compound results in increased expression of mRNA:
- ABCC2, CYP1A2, CYP3A4, GADD45A, GSN, HMOX1, JUND, MYC (PMID 19022234)
- DUSP5, ELK4, GCLM, GCNT3, GPAT3, PLAAT2, PPP1R15A (PMID 25596134)
- DDIT4, RPS6KA2, TELO2, ULK1, ULK2 (PMID 32589349)
- MEF2A, MEF2C, MEF2D, PPARGC1A, SLC2A4 (PMID 15864539)
- ACE2, SIRT1, TMPRSS2 (PMID 32808185)
- CASP3, H2AX, PARP1 (PMID 29117515)
- NRF1, SOD2, TFAM (PMID 16380484)
- CXCL8, IL1B (PMID 21316309)
- GDF15, MT1X (PMID 36639407)
- INS (PMID 15531508)
- KRT80 (PMID 21527772)
- SLC15A1 (PMID 22108913)

The compound results in decreased expression of protein:
- AHR, CYP1A1, CYP1B1, NR3C1, SP1, TDO2 (PMID 25110054)
- BIRC5, CCND1, MYC (PMID 29226720)
- ELOVL6, GLS, ME1 (PMID 28576465)
- HMOX1, NFE2L2, NQO1 (PMID 23707609)
- BCL2, BCL2L1 (PMID 21388661)
- CLDN2, RHOA (PMID 37121296)
- GSK3B, MAPT (PMID 39275926)
- MCL1, NFE2L1 (PMID 33838154)
- SP3, SP4 (PMID 26317792)
- ABCB1 (PMID 21054339)
- ACACA (PMID 20956498)
- CRP (PMID 14557435)
- CTNNB1 (PMID 34432352)
- H2AX (PMID 23363784)
- INS (PMID 1900072)
- PRKCB (PMID 15531508)
- SQSTM1 (PMID 35350904)
- TP53 (PMID 29185360)
- VIM (PMID 35248696)

The compound results in increased expression of protein:
- AKT1, CTNNB1, WNT5A (PMID 39275926)
- BAD, BAX (PMID 21388661)
- CD14, FUT4 (PMID 26036281)
- BECN1 (PMID 35350904)
- CDK4 (PMID 29226720)
- MT-CO1 (PMID 23166782)
- PPARGC1A (PMID 24428821)
- SLC2A4 (PMID 15864539)

The compound results in increased phosphorylation of protein:
- AKT1, GSK3A, INSR, SLC2A2 (PMID 26835874)
- ACACA, ACACB (PMID 16873680)
- GSK3B (PMID 21054339)
- PRKAA1 (PMID 25601987)
- PRKAA2 (PMID 36639407)

The compound results in decreased activity of protein:
- CASP3, CASP8 (PMID 15531508)
- CAT, XRCC1 (PMID 29185360)
- MMP2, MMP9 (PMID 20590612)

The compound results in decreased phosphorylation of protein:
- MAPK1, MAPK3, RAF1 (PMID 23707609)
- EIF4EBP1 (PMID 22108913)
- RPS6 (PMID 23363784)

The compound results in increased activity of protein:
- CASP3, CASP7 (PMID 21388661)
- PLAT (PMID 1900072)
- SERPINC1 (PMID 29458015)

The compound affects the expression of protein:
- BAX (PMID 29226720)
- NAMPT (PMID 23315983)
- PPP1CA (PMID 39275926)

The compound affects the expression of mRNA:
- BUB1B, MAD2L1 (PMID 35568294)
- NAMPT (PMID 23315983)

The compound results in decreased expression of protein modified form:
- GSK3B, MTOR, RPS6KB1 (PMID 33838154)

The compound results in increased cleavage of protein:
- CASP3, PARP1 (PMID 35350904)

The compound results in increased expression of protein modified form:
- ACACA (PMID 33838154)

The compound results in increased degradation of protein:
- NFE2L1 (PMID 33838154)

The compound results in decreased secretion of protein:
- PRL (PMID 21664031)

The compound results in decreased localization of protein:
- RELA (PMID 16385087)

Interactions in context:
- the compound inhibits the reaction [Doxorubicin results in increased expression of ABCB1 mRNA] (PMID 21054339)
- the compound inhibits the reaction [RELA protein results in increased expression of ABCB1 mRNA] (PMID 21054339)
- the compound inhibits the reaction [TNF protein results in increased expression of ABCB1 mRNA] (PMID 21054339)
- the compound inhibits the reaction [TNF protein results in increased expression of ABCB1 protein] (PMID 21054339)
- PRKAA1 protein affects the reaction [the compound results in decreased expression of ABCB1 protein] (PMID 21054339)
- [Paclitaxel co-treated with the compound] results in decreased expression of ABL1 mRNA (PMID 29309887)
- the compound inhibits the reaction [INS protein results in increased phosphorylation of ACACA protein] (PMID 36764371)
- [the compound co-treated with caffeic acid] results in decreased expression of ACLY protein (PMID 28576465)
- the compound inhibits the reaction [Oxygen deficiency results in increased expression of ACSL1 mRNA] (PMID 33476677)
- Cimetidine promotes the reaction [the compound results in decreased expression of ADIPOQ mRNA] (PMID 20956498)
- the compound inhibits the reaction [SP1 protein results in increased expression of AHR protein] (PMID 25110054)
- the compound inhibits the reaction [Tetrachlorodibenzodioxin affects the localization of AHR protein] (PMID 25697376)
- AKT1 protein modified form inhibits the reaction [the compound promotes the reaction [plantamajoside results in decreased phosphorylation of AKT1 protein]] (PMID 35350904)
- AKT1 protein modified form inhibits the reaction [the compound promotes the reaction [plantamajoside results in decreased phosphorylation of GSK3B protein]] (PMID 35350904)
- AKT1 protein mutant form inhibits the reaction [[the compound co-treated with NVP-BKM120] results in increased expression of BBC3 protein] (PMID 38479708)
- [the compound co-treated with IGF1 protein] results in increased phosphorylation of AKT1 protein (PMID 21664031)
- [the compound co-treated with IGF2 protein] results in increased phosphorylation of AKT1 protein (PMID 21664031)
- [the compound co-treated with INS protein] results in increased phosphorylation of AKT1 protein (PMID 21664031)
- the compound inhibits the reaction [Aluminum Hydroxide results in decreased expression of AKT1 protein] (PMID 39275926)
- the compound inhibits the reaction [Glucose results in increased phosphorylation of AKT1 protein] (PMID 16385087)
- the compound inhibits the reaction [IL1B protein results in increased phosphorylation of AKT1 protein] (PMID 16385087)
- the compound inhibits the reaction [INS protein results in decreased phosphorylation of AKT1 protein] (PMID 30914352, 30928401, 36764371)
- the compound promotes the reaction [plantamajoside results in decreased phosphorylation of AKT1 protein] (PMID 35350904)
- [Paclitaxel co-treated with the compound] results in decreased expression of AKT1 mRNA (PMID 29309887)
- [Simvastatin co-treated with the compound] results in decreased phosphorylation of AKT1 protein (PMID 25412314)
- the compound inhibits the reaction [BMP2 protein results in increased expression of ALPL mRNA] (PMID 37409753)
- [Paclitaxel co-treated with the compound] results in increased expression of APAF1 mRNA (PMID 29309887)
- the compound inhibits the reaction [9,10-Dimethyl-1,2-benzanthracene results in increased expression of APEX1 mRNA] (PMID 25697376)
- ATM gene SNP affects the susceptibility to the compound (PMID 21186350)
- the compound inhibits the reaction [INS protein results in decreased expression of ATP6 protein] (PMID 36764371)
- [Paclitaxel co-treated with the compound] results in decreased expression of ATR mRNA (PMID 29309887)
- [Paclitaxel co-treated with the compound] results in decreased expression of AVEN mRNA (PMID 29309887)
- Cisplatin promotes the reaction [the compound results in increased expression of BAD protein] (PMID 21388661)
- the compound inhibits the reaction [INS protein results in decreased expression of BAD protein] (PMID 33651899)
- [Paclitaxel co-treated with the compound] results in decreased expression of BAG1 mRNA (PMID 29309887)
- Cisplatin promotes the reaction [the compound results in increased expression of BAX protein] (PMID 21388661)
- BBC3 protein promotes the reaction [[the compound co-treated with NVP-BKM120] results in increased cleavage of CASP3 protein] (PMID 38479708)
- FOXO3 protein promotes the reaction [[the compound co-treated with NVP-BKM120] results in increased expression of BBC3 protein] (PMID 38479708)
- [the compound co-treated with NVP-BKM120] results in increased expression of BBC3 mRNA (PMID 38479708)
- [the compound co-treated with NVP-BKM120] results in increased expression of BBC3 protein (PMID 38479708)
- Cisplatin promotes the reaction [the compound results in decreased expression of BCL2 protein] (PMID 21388661)
- [Paclitaxel co-treated with the compound] results in decreased expression of BCL2 mRNA (PMID 29309887)
- Cisplatin promotes the reaction [the compound results in decreased expression of BCL2L1 protein] (PMID 21388661)
- plantamajoside promotes the reaction [the compound results in increased expression of BECN1 protein] (PMID 35350904)
- the compound inhibits the reaction [BMP2 protein results in decreased expression of CDH1 mRNA] (PMID 37409753)
- the compound inhibits the reaction [BMP2 protein results in increased expression of BMP4 mRNA] (PMID 37409753)
- the compound inhibits the reaction [BMP2 protein results in increased expression of RUNX2 mRNA] (PMID 37409753)
- the compound inhibits the reaction [BMP2 protein results in increased expression of RUNX2 protein] (PMID 37409753)
- the compound inhibits the reaction [BMP2 protein results in increased expression of SP7 mRNA] (PMID 37409753)
- the compound inhibits the reaction [BMP2 protein results in increased expression of SP7 protein] (PMID 37409753)
- the compound inhibits the reaction [BMP2 protein results in increased expression of VIM mRNA] (PMID 37409753)
- [Paclitaxel co-treated with the compound] results in increased expression of CASP1 mRNA (PMID 29309887)
- [Paclitaxel co-treated with the compound] results in increased expression of CASP14 mRNA (PMID 29309887)
- Cisplatin promotes the reaction [the compound results in increased activity of CASP3 protein] (PMID 21388661)
- [epothilone A co-treated with the compound] results in increased expression of CASP3 mRNA (PMID 29117515)
- FOXO3 protein promotes the reaction [[the compound co-treated with NVP-BKM120] results in increased cleavage of CASP3 protein] (PMID 38479708)
- [the compound co-treated with NVP-BKM120] results in increased cleavage of CASP3 protein (PMID 38479708)
- the compound inhibits the reaction [Sunitinib results in increased cleavage of CASP3 protein] (PMID 21906609)
- plantamajoside promotes the reaction [the compound results in increased cleavage of CASP3 protein] (PMID 35350904)
- Sodium Salicylate promotes the reaction [[epothilone A co-treated with the compound] results in increased expression of CASP3 mRNA] (PMID 29117515)
- Sodium Salicylate promotes the reaction [the compound results in increased expression of CASP3 mRNA] (PMID 29117515)
- triciribine promotes the reaction [[epothilone A co-treated with the compound] results in increased expression of CASP3 mRNA] (PMID 29117515)
- [Paclitaxel co-treated with the compound] results in increased expression of CASP4 mRNA (PMID 29309887)
- [Paclitaxel co-treated with the compound] results in increased expression of CASP5 mRNA (PMID 29309887)
- Cisplatin promotes the reaction [the compound results in increased activity of CASP7 protein] (PMID 21388661)
- the compound inhibits the reaction [Sunitinib results in increased cleavage of CASP7 protein] (PMID 21906609)
- [Paclitaxel co-treated with the compound] results in increased expression of CASP8 mRNA (PMID 29309887)
- [Paclitaxel co-treated with the compound] results in decreased expression of CCNB1 mRNA (PMID 29309887)
- [Paclitaxel co-treated with the compound] results in decreased expression of CCNB2 mRNA (PMID 29309887)
- [Paclitaxel co-treated with the compound] results in decreased expression of CCNC mRNA (PMID 29309887)
- [Paclitaxel co-treated with the compound] results in decreased expression of CCND1 mRNA (PMID 29309887)
- [Paclitaxel co-treated with the compound] results in decreased expression of CCND2 mRNA (PMID 29309887)
- [the compound co-treated with NVP-BKM120] results in decreased expression of CCNE1 protein (PMID 38479708)
- [Paclitaxel co-treated with the compound] results in decreased expression of CCNE1 mRNA (PMID 29309887)
- [Paclitaxel co-treated with the compound] results in decreased expression of CCNF mRNA (PMID 29309887)
- [Paclitaxel co-treated with the compound] results in decreased expression of CCNG1 mRNA (PMID 29309887)
- [Paclitaxel co-treated with the compound] results in decreased expression of CCNG2 mRNA (PMID 29309887)
- [Paclitaxel co-treated with the compound] results in decreased expression of CD40LG mRNA (PMID 29309887)
- [Paclitaxel co-treated with the compound] results in decreased expression of CDC16 mRNA (PMID 29309887)
- [Paclitaxel co-treated with the compound] results in decreased expression of CDC20 mRNA (PMID 29309887)
- [Paclitaxel co-treated with the compound] results in decreased expression of CDC25A mRNA (PMID 29309887)
- [Paclitaxel co-treated with the compound] results in decreased expression of CDC34 mRNA (PMID 29309887)
- [the compound co-treated with NVP-BKM120] results in increased expression of CDH1 protein (PMID 38479708)
- [Paclitaxel co-treated with the compound] results in decreased expression of CDK1 mRNA (PMID 29309887)
- [the compound co-treated with NVP-BKM120] results in decreased expression of CDK2 protein (PMID 38479708)
- [Paclitaxel co-treated with the compound] results in decreased expression of CDK2 mRNA (PMID 29309887)
- [Paclitaxel co-treated with the compound] results in decreased expression of CDK4 mRNA (PMID 29309887)
- [Paclitaxel co-treated with the compound] results in decreased expression of CDK5R1 mRNA (PMID 29309887)
- [Paclitaxel co-treated with the compound] results in decreased expression of CDK7 mRNA (PMID 29309887)
- [Paclitaxel co-treated with the compound] results in decreased expression of CDK8 mRNA (PMID 29309887)
- [the compound co-treated with NVP-BKM120] results in increased expression of CDKN1A protein (PMID 38479708)
- [Paclitaxel co-treated with the compound] results in increased expression of CDKN1B mRNA (PMID 29309887)
- [Paclitaxel co-treated with the compound] results in decreased expression of CHEK1 mRNA (PMID 29309887)
- [Paclitaxel co-treated with the compound] results in decreased expression of CHEK2 mRNA (PMID 29309887)
- [the compound co-treated with Pioglitazone] results in decreased expression of CHUK mRNA (PMID 32589349)
- the compound inhibits the reaction [Aluminum Hydroxide results in decreased expression of CTNNB1 protein] (PMID 39275926)
- the compound inhibits the reaction [IL1B protein results in increased secretion of CXCL8 protein] (PMID 16385087)
- the compound inhibits the reaction [9,10-Dimethyl-1,2-benzanthracene results in increased expression of and results in increased activity of CYP1A1 protein] (PMID 25697376)
- the compound inhibits the reaction [9,10-Dimethyl-1,2-benzanthracene results in increased expression of CYP1A1 mRNA] (PMID 25697376)
- the compound inhibits the reaction [Tetrachlorodibenzodioxin results in increased expression of CYP1A1 protein] (PMID 25110054)
- the compound inhibits the reaction [Tetrachlorodibenzodioxin results in increased expression of CYP1B1 protein] (PMID 25110054)
- [Paclitaxel co-treated with the compound] results in increased expression of CYP27B1 mRNA (PMID 29309887)
- the compound inhibits the reaction [Rifampin results in increased expression of CYP3A4 mRNA] (PMID 21920351)
- the compound inhibits the reaction [Rifampin results in increased expression of CYP3A4 protein] (PMID 21920351)
- [Paclitaxel co-treated with the compound] results in increased expression of DAPK1 mRNA (PMID 29309887)
- the compound inhibits the reaction [INS protein results in increased expression of DDIT3 protein] (PMID 36764371)
- [the compound co-treated with Pioglitazone] results in increased expression of DDIT4 mRNA (PMID 32589349)
- [the compound co-treated with Pioglitazone] results in increased expression of DDIT4L mRNA (PMID 32589349)
- [the compound co-treated with Pioglitazone] results in decreased expression of DEPTOR mRNA (PMID 32589349)
- [Paclitaxel co-treated with the compound] results in decreased expression of DFFA mRNA (PMID 29309887)
- the compound inhibits the reaction [INS protein results in increased activity of DGAT2 protein] (PMID 36764371)
- [Paclitaxel co-treated with the compound] results in decreased expression of E2F4 mRNA (PMID 29309887)
- the compound inhibits the reaction [INS protein results in increased phosphorylation of EIF2AK3 protein] (PMID 36764371)
- the compound inhibits the reaction [INS protein results in increased phosphorylation of EIF2S1 protein] (PMID 36764371)
- [the compound co-treated with Pioglitazone] results in decreased expression of EIF4E mRNA (PMID 32589349)
- the compound results in decreased phosphorylation of and results in increased expression of EIF4EBP1 protein (PMID 23363784)
- the compound inhibits the reaction [INS protein results in increased phosphorylation of ERN1 protein] (PMID 36764371)
- the compound binds to and results in decreased activity of ESR1 protein (PMID 33049310)
- the compound inhibits the reaction [Estradiol promotes the reaction [ESR1 protein binds to POU5F1 promoter]] (PMID 22132214)
- the compound inhibits the reaction [Tetrachlorodibenzodioxin promotes the reaction [ESR1 protein binds to POU5F1 promoter]] (PMID 22132214)
- [the compound co-treated with caffeic acid] results in decreased expression of FASN protein (PMID 28576465)
- the compound inhibits the reaction [[cyhalothrin co-treated with Oleic Acid] results in increased expression of FASN protein] (PMID 36529352)
- the compound inhibits the reaction [INS protein results in increased expression of FASN protein] (PMID 36764371)
- the compound inhibits the reaction [INS protein results in decreased expression of FGF21 protein] (PMID 36764371)
- [Paclitaxel co-treated with the compound] results in increased expression of FKBP1A mRNA (PMID 29309887)
- the compound inhibits the reaction [Tetradecanoylphorbol Acetate affects the localization of FOS protein] (PMID 20590612)
- the compound inhibits the reaction [INS protein results in increased expression of G6PC1 protein] (PMID 33651899)
- the compound inhibits the reaction [INS protein results in decreased activity of GCK protein] (PMID 33651899)
- the compound inhibits the reaction [INS protein results in decreased expression of GCK protein] (PMID 33651899)
- the compound inhibits the reaction [INS protein results in increased expression of GCKR protein] (PMID 33651899)
- the compound inhibits the reaction [Doxorubicin results in increased secretion of GPT protein] (PMID 38364893)
- the compound inhibits the reaction [Aluminum Hydroxide results in increased expression of GSK3B protein] (PMID 39275926)
- the compound inhibits the reaction [cyanoginosin LR results in increased phosphorylation of GSK3B protein] (PMID 34432352)
- the compound inhibits the reaction [INS protein results in decreased phosphorylation of GSK3B protein] (PMID 30928401)
- the compound inhibits the reaction [INS protein results in increased expression of GSK3B protein] (PMID 33651899)
- the compound promotes the reaction [plantamajoside results in decreased phosphorylation of GSK3B protein] (PMID 35350904)
- the compound inhibits the reaction [nickel chloride results in decreased expression of GSTM2 mRNA] (PMID 38050843)
- [nickel chloride co-treated with the compound] promotes the reaction [SP1 protein binds to GSTM2 promoter] (PMID 38050843)
- the compound inhibits the reaction [INS protein results in decreased expression of GYS1 protein] (PMID 33651899)
- [epothilone A co-treated with the compound] results in increased expression of H2AX mRNA (PMID 29117515)
- [the compound co-treated with Pioglitazone] results in decreased expression of HIF1A mRNA (PMID 32589349)
- necrostatin-1 inhibits the reaction [[Simvastatin co-treated with the compound] results in increased secretion of HMGB1 protein] (PMID 25412314)
- [Simvastatin co-treated with the compound] results in increased secretion of HMGB1 protein (PMID 25412314)
- 2-(2-amino-3-methoxyphenyl)-4H-1-benzopyran-4-one promotes the reaction [the compound results in decreased expression of HMOX1 protein] (PMID 23707609)
- HMOX1 protein results in decreased susceptibility to the compound (PMID 23707609)
- [Paclitaxel co-treated with the compound] results in decreased expression of HNRNPK mRNA (PMID 29309887)
- [Paclitaxel co-treated with the compound] results in decreased expression of HRAS mRNA (PMID 29309887)
- [Cimetidine binds to and results in decreased activity of HRH2 protein] which affects the susceptibility to the compound (PMID 16632449)
- [Famotidine binds to and results in decreased activity of HRH2 protein] which affects the susceptibility to the compound (PMID 16632449)
- [Ranitidine binds to and results in decreased activity of HRH2 protein] which affects the susceptibility to the compound (PMID 16632449)
- the compound inhibits the reaction [INS protein results in increased expression of HSPA5 protein] (PMID 36764371)
- the compound inhibits the reaction [INS protein results in decreased expression of HSPA9 protein] (PMID 36764371)
- the compound inhibits the reaction [INS protein results in decreased expression of IDE protein] (PMID 36764371)
- [Paclitaxel co-treated with the compound] results in increased expression of IFNA1 mRNA (PMID 29309887)
- [Paclitaxel co-treated with the compound] results in increased expression of IFNG mRNA (PMID 29309887)
- [the compound co-treated with IGF1 protein] results in decreased expression of IGF1R mRNA (PMID 21664031)
- [the compound co-treated with IGF1 protein] results in decreased expression of IGF2R mRNA (PMID 21664031)
- [the compound co-treated with IGF1 protein] results in decreased expression of INSR mRNA (PMID 21664031)
- [the compound co-treated with Pioglitazone] results in decreased expression of IGF1 mRNA (PMID 32589349)
- [the compound co-treated with IGF2 protein] results in decreased expression of IGF1R mRNA (PMID 21664031)
- [the compound co-treated with INS protein] results in decreased expression of IGF1R mRNA (PMID 21664031)
- [the compound co-treated with IGF2 protein] results in decreased expression of IGF2R mRNA (PMID 21664031)
- [the compound co-treated with IGF2 protein] results in decreased expression of INSR mRNA (PMID 21664031)
- [the compound co-treated with INS protein] results in decreased expression of IGF2R mRNA (PMID 21664031)
- [Paclitaxel co-treated with the compound] results in decreased expression of IKBKB mRNA (PMID 29309887)
- the compound inhibits the reaction [IL1B protein results in increased phosphorylation of MAPK10 protein] (PMID 16385087)
- the compound inhibits the reaction [IL1B protein results in increased phosphorylation of MAPK1 protein] (PMID 16385087)
- the compound inhibits the reaction [IL1B protein results in increased phosphorylation of MAPK3 protein] (PMID 16385087)

Compound: Metformin (MeSH D008687)
